Pathway figure: Proposed model for the role of MK-5108 in EOC stem cells on NFKB activity, see text for description
Paper: Inhibition of Aurora-A kinase induces cell cycle arrest in epithelial ovarian cancer stem cells by affecting NFκB pathway. Ilana Chefetz, et al. Cell Cycle. 2011 Jul 1;10(13):2206-2214. PMC3154367, F8
Automatic matches of the figure's words to Homo sapiens gene names (unchecked): NFKBIA, RELA, SYT1, GORASP1, WNK1, PSMA1, PSMA2, PSMA3, PSMA4, PSMA5, PSMA6, PSMA7, PSMA8, PSMB1, PSMB10, PSMB2, PSMB3, PSMB4, PSMB5, PSMB6, PSMB7, PSMB8, PSMB9, PSMC1, PSMC2, PSMC3, PSMC4, PSMC5, PSMC6, PSMD1, PSMD10, PSMD11, PSMD12, PSMD13, PSMD14, PSMD2, PSMD3, PSMD4, PSMD5, PSMD6, PSMD7, PSMD8, PSMD9, PSME1, PSME2, PSME3, PSMF1, SEM1, USP5

Caption: Proposed model for the role of MK-5108 in EOC stem cells on NFκB activity, see text for description.
